MNXR205194: reaction in the MetaNetX namespace

Reaction: CMP + GQ1balpha = CMP-N-acetyl-beta-neuraminate + GT1b
Not balanced or not checked.
Compounds:
- CMP (MNXM1103302; chebi:60377), C9H12N3O8P, charge -2, SMILES NC1=NC(=O)N([C@@H]2O[C@H](COP(=O)([O-])[O-])[C@@H](O)[C@H]2O)C=C1
- GQ1balpha (MNXM1564002; vmhM:gq1balpha_hs), C89H143N6O55*, charge -4, SMILES [*]C(=O)N[C@@H](CO[C@@H]1O[C@H](CO)[C@@H](O[C@@H]2O[C@H](CO)[C@H](O[C@@H]3O[C@H](CO[C@]4(C(=O)[O-])C[C@H](O)[C@@H](NC(C)=O)C([C@H](O)[C@H](O)CO)O4)[C@H](O)[C@H](O[C@@H]4O[C@H](CO)[C@H](O)[C@H](O[C@]5(C(=O)[O-])C[C@H](O)[C@@H](NC(C)=O)C([C@H](O)[C@H](O)CO)O5)[C@H]4O)[C@H]3NC(C)=O)[C@H](O[C@]3(C(=O)[O-])C[C@H](O)[C@@H](NC(C)=O)C([C@H](O)[C@@H](CO)O[C@]4(C(=O)[O-])C[C@H](O)[C@@H](NC(C)=O)C([C@H](O)[C@H](O)CO)O4)O3)[C@H]2O)[C@H](O)[C@H]1O)[C@H](O)/C=C/CCCCCCCCCCCCC
- CMP-N-acetyl-beta-neuraminate (MNXM1103953; chebi:57812), C20H29N4O16P, charge -2, SMILES CC(=O)N[C@H]1[C@H]([C@H](O)[C@H](O)CO)O[C@](OP(=O)([O-])OC[C@H]2O[C@@H](N3C=CC(N)=NC3=O)[C@H](O)[C@@H]2O)(C(=O)[O-])C[C@@H]1O
- GT1b (MNXM1564006; vmhM:gt1b_hs), C78H127N5O47*, charge -3, SMILES [*]C(=O)N[C@@H](CO[C@@H]1O[C@H](CO)[C@@H](O[C@@H]2O[C@H](CO)[C@H](O[C@@H]3O[C@H](CO)[C@H](O)[C@H](O[C@@H]4O[C@H](CO)[C@H](O)[C@H](O[C@]5(C(=O)[O-])C[C@H](O)[C@@H](NC(C)=O)C([C@H](O)[C@H](O)CO)O5)[C@H]4O)[C@H]3NC(C)=O)[C@H](O[C@]3(C(=O)[O-])C[C@H](O)[C@@H](NC(C)=O)C([C@H](O)[C@@H](CO)O[C@]4(C(=O)[O-])C[C@H](O)[C@@H](NC(C)=O)C([C@H](O)[C@H](O)CO)O4)O3)[C@H]2O)[C@H](O)[C@H]1O)[C@H](O)/C=C/CCCCCCCCCCCCC

The same reaction in each source database:
- VMH HMR_0848: CMP-N-acetyl-beta-neuraminate(2-) + GT1b => h + CMP + GQ1balpha
- VMH ST6GALNAC62: CMP-N-acetyl-beta-neuraminate(2-) + GT1b => h + CMP + GQ1balpha
